PLA2G4B (Cytosolic phospholipase A2 beta, P0C869, 8), Homo sapiens
============================================================

Lipid metabolism enzyme curated in SwissLipids (SLP:000000616). Curated reactions: 3.

1. 1-hexadecanoyl-sn-glycero-3-phosphocholine + H2O => sn-glycerol 3-phosphate + hexadecanoate + H+ (RHEA:40436)
2. 1-hexadecanoyl-2-(5Z,8Z,11Z,14Z-eicosatetraenoyl)-sn-glycero-3-phosphoethanolamine + H2O => H+ + (5Z,8Z,11Z,14Z)-eicosatetraenoate + 1-hexadecanoyl-sn-glycero-3-phosphoethanolamine (RHEA:40432)
3. H2O + 1-hexadecanoyl-2-(9Z,12Z-octadecadienoyl)-sn-glycero-3-phosphoethanolamine => 1-hexadecanoyl-sn-glycero-3-phosphoethanolamine + (9Z,12Z)-octadecadienoate + H+ (RHEA:40816)